Reaction: neo-lambda-carratetraose [side 1] + H(+) [side 1] + ADP [side 1] + phosphate [side 1] = neo-lambda-carratetraose [side 2] + ATP [side 1] + H2O [side 1]
Mass and charge balanced. Transport between compartments.
Compounds:
- neo-lambda-carratetraose (MNXM1106679; metacycM:CPD-13451), C24H36O39S6, charge -6, SMILES O=S(=O)([O-])OC[C@H]1O[C@H](O[C@H]2[C@@H](O)[C@@H](CO)O[C@@H](O[C@@H]3[C@H](O)[C@@H](OS(=O)(=O)[O-])[C@@H](O[C@H]4[C@@H](O)[C@@H](CO)OC(O)[C@@H]4OS(=O)(=O)[O-])O[C@@H]3COS(=O)(=O)[O-])[C@@H]2OS(=O)(=O)[O-])[C@H](OS(=O)(=O)[O-])[C@@H](O)[C@H]1O
- H(+) (MNXM1; mnx:PROTON), H, charge 1, SMILES [H+]
- ADP (MNXM40333; chebi:456216), C10H12N5O10P2, charge -3, SMILES NC1=NC=NC2=C1N=CN2[C@@H]1O[C@H](COP(=O)([O-])OP(=O)([O-])[O-])[C@@H](O)[C@H]1O
- phosphate (MNXM9; chebi:43474), HO4P, charge -2, SMILES [H]OP(=O)([O-])[O-]
- ATP (MNXM3; chebi:30616), C10H12N5O13P3, charge -4, SMILES NC1=NC=NC2=C1N=CN2[C@@H]1O[C@H](COP(=O)([O-])OP(=O)([O-])OP(=O)([O-])[O-])[C@@H](O)[C@H]1O
- H2O (WATER; mnx:WATER), H2O, charge 0, SMILES [H]O[H]

The same reaction in each source database:
- ModelSEED: H2O [inside] + ATP [inside] + neo-lambda-carratetraose [outside] = ADP [inside] + Phosphate [inside] + H+ [inside] + neo-lambda-carratetraose [inside]

Names: ATP phosphohydrolase (disaccharide-importing); 3.6.3.18-RXN.ce.metaexp.CPD-13451_CPD-13451; oligosaccharide-transporting ATPase
EC numbers: 3.6.3.18 (Transferred entry: 7.5.2.2)
Source identifiers: ModelSEED rxn18540
MetaNetX MNXR174859
